Organism: Homo sapiens
Category: Physiological

Description
Acetylcholine released from neuromuscular neurons activates nicotinic acetylcholine receptors (nAchR) on smooth muscle membranes. This causes the receptor to open, causing sodium to flow into the smooth muscle myocyte. This high concentration of sodium activates the L-type voltage gated calcium channel. Calcium enters the smooth muscle myocyte and binds to calmodulin. Calcium bound calmodulin activates myosin kinase which phosphorylates myosin light chain, leading to interaction between actin and myosin, producing muscle contraction.

Proteins
Myosin light chain kinase, smooth muscle (MYLK, Q15746); Neuronal acetylcholine receptor subunit beta-2 (CHRNB2, P17787); Neuronal acetylcholine receptor subunit alpha-4 (CHRNA4, P43681); Voltage-dependent P/Q-type calcium channel subunit alpha-1A (CACNA1A, O00555); Voltage-dependent L-type calcium channel subunit beta-1 (CACNB1, Q02641); Voltage-dependent calcium channel subunit alpha-2/delta-2 (CACNA2D2, Q9NY47); Myosin light chain 3 (MYL3, P08590); Inositol 1,4,5-trisphosphate receptor type 1 (ITPR1, Q14643); Calmodulin-1 (CALM1, P0DP23); Serine/threonine-protein phosphatase PP1-beta catalytic subunit (PPP1CB, P62140)

Compounds and other labels in the diagram
Acetylcholine ; Activation; Calcium; Magnesium; Manganese; Sodium

References
PMID 6365006, PMID 7816054, PMID 6385987, PMID 7925473, PMID 12508121, PMID 3417683, PMID 3357795, PMID 2789520, PMID 10198165, PMID 8575746, PMID 9160829, PMID 7945203, PMID 7852357, PMID 7500840, PMID 11176968, PMID 10049321, PMID 8898206, PMID 1385409, PMID 1309651

Pathway: nAchR Smooth Muscle Contraction (SMP0126643)